Automatic matches of the figure's words to Homo sapiens gene names (unchecked): NLK, CER1, CTNNB1, SMAD3, SMAD4, APC, SOST, BAMBI, SIAH1, SKP1, CUL1, RBX1, DAAM1, ROCK2, INVS, RHOA

Paper: PMC6804710
Pathway figure: Canonical and non-canonical Wnt signalling pathways known or needed to be proven to participate in rat tooth germ development.,,,,,,,,,,,,,,,,,,,,
